Organism: Mus musculus

Ligands in cell-cell communication lists:
Scgb1a1 (Uteroglobin): listed by ConnectomeDB2025; inferred from the human pair; PMID 16423471

Receptor: Lcn4
Protein name: Vomeronasal secretory protein 2